Recon3D: Transport, extracellular (part 9 of 22)
Organism: Homo sapiens
2851 reactions and 317 genes.

1083. Alanine Transport by B0At3
   Sodium [extracellular space] + L-Alanine [extracellular space] + Chloride [extracellular space] => Sodium [cytosol] + L-Alanine [cytosol] + Chloride [cytosol]
   Genes: SLC6A18 and CLTRN

1084. HMR 9605
   H+ [cytosol] + Sodium [extracellular space] + L-Alanine [extracellular space] => H+ [extracellular space] + Sodium [cytosol] + L-Alanine [cytosol]
   Genes: SLC38A5

1085. Transport of Beta Alanine by Beta Transport System
   2 Sodium [extracellular space] + Beta-Alanine [extracellular space] + Chloride [extracellular space] => 2 Sodium [cytosol] + Beta-Alanine [cytosol] + Chloride [cytosol]
   Genes: SLC6A6
   Evidence: PMID 19074966, 2206910, 1324004, 16956961, 15166008, 18195088
   Note: beta transporter system requires chloride ions for optimal uptake of amino acids into the cells. Expressed on both apical and basolateral membranes of renal cells. Transports taurine and beta alanine. (PMID: 18195088)

1086. B-Alanine Secretion via Secretory Vesicle (ATP Driven), EC 2.3.1.65
   H2O [cytosol] + ATP [cytosol] + Beta-Alanine [cytosol] => H+ [cytosol] + ADP [cytosol] + Orthophosphate [cytosol] + Beta-Alanine [extracellular space]
   Genes: SLC32A1
   Evidence: PMID 12750892, 15383652
   Note: SAB This reaction represents the ATP driven secretion of glu from the cell.  It leaves out the vesicle because a compartment is not available for that. ATP demand is not known for sure stoichiometrically, but 1:1 H coupling ratio is assumed, which could translate to 3 b-ala/ATP.

1087. Amino Acid Transporter Atb0+ Facilitated Diffusion
   Beta-Alanine [cytosol] <=> Beta-Alanine [extracellular space]
   Evidence: PMID 10721894, 11787643, 12269802, 12504794, 16955229, 17401668, 18599538, 3132542, 487087, 551321, 6418146, 7731061, 8010975, 8382624, 8654117, 8899554, 911815, 917262

1088. Transport of Beta Alanine by Pat1 in Renal And Intestinal Cells
   H+ [extracellular space] + Beta-Alanine [extracellular space] => H+ [cytosol] + Beta-Alanine [cytosol]
   Genes: SLC36A1
   Evidence: PMID 17123464, 18400692, 15345686, 18195088
   Note: PAT1 proton-amino acid co-transporter with 1:1 stoichiometry, does not discriminate between L and D isomers, located on the apical membrane of kidney and intestine (PMID: 18400692, PMID: 18195088).

1089. HMR 9602
   3 Sodium [extracellular space] + Beta-Alanine [extracellular space] + 2 Chloride [extracellular space] => 3 Sodium [cytosol] + Beta-Alanine [cytosol] + 2 Chloride [cytosol]
   Genes: SLC6A12

1090. Transport of Guanidinoacetic Acid
   2 Sodium [extracellular space] + Chloride [extracellular space] + Guanidinoacetic Acid [extracellular space] => 2 Sodium [cytosol] + Chloride [cytosol] + Guanidinoacetic Acid [cytosol]

1091. Transport of Guanidinoacetic Acid
   Guanidinoacetic Acid [extracellular space] <=> Guanidinoacetic Acid [cytosol]

1092. Carnitine Transport by Atb0
   2 Sodium [extracellular space] + Chloride [extracellular space] + L-Carnitine [extracellular space] => 2 Sodium [cytosol] + L-Carnitine [cytosol] + Chloride [cytosol]
   Genes: SLC6A14

1093. L-Carnitine Reversible Transport
   L-Carnitine [extracellular space] <=> L-Carnitine [cytosol]
   Genes: SLC22A5
   Evidence: PMID 12827517, 12883891, 9933568

1094. L-Carnitine Outward Transport (H+ Antiport)
   H+ [extracellular space] + L-Carnitine [cytosol] => H+ [cytosol] + L-Carnitine [extracellular space]
   Genes: SLC22A4
   Evidence: PMID 12883891
   Note: SAB H+ stoichiometry unknown

1095. L-Carnitine Inward Transport by Na+ Symport
   Sodium [extracellular space] + L-Carnitine [extracellular space] => Sodium [cytosol] + L-Carnitine [cytosol]
   Genes: SLC22A5
   Evidence: PMID 12883891

1096. Carnitine Transport by Ct2
   Sodium [cytosol] + L-Carnitine [cytosol] <=> Sodium [extracellular space] + L-Carnitine [extracellular space]
   Genes: SLC22A16

1097. Transport of Hexadecenoate (N-C16:1) via Carnitine Antiport
   L-Carnitine [extracellular space] + Hexadecenoate (N-C16:1) [cytosol] <=> L-Carnitine [cytosol] + Hexadecenoate (N-C16:1) [extracellular space]
   Evidence: PMID 22041191
   Note: taken from adipocyte model

1098. Fatty Acid Transport via Diffusion
   Hexadecenoate (N-C16:1) [extracellular space] <=> Hexadecenoate (N-C16:1) [cytosol]
   Genes: SLC27A2
   Evidence: PMID 11788354, 12864740

1099. ATP-Binding Cassette (ABC) Tcdb:3.A.1.211.1
   H2O [cytosol] + ATP [cytosol] + Hexadecenoate (N-C16:1) [cytosol] => H+ [cytosol] + ADP [cytosol] + Orthophosphate [cytosol] + Hexadecenoate (N-C16:1) [extracellular space]
   Genes: ABCA1
   Evidence: PMID 16858612

1100. HMR 0016
   0.0008 Adrenic Acid + 0.0051 Arachidonate + 0.0009 Arachidic Acid + 0.0009 Docosapentaenoic Acid + 0.0012 Cervonic Acid, C22:6 N-3 + 0.0001 (4Z,7Z,10Z,13Z,16Z)-Docosa-4,7,10,13,16-Pentaenoic Acid + 0.0021 Dihomo-Gamma-Linolenate + 0.0004 Omega-3-Arachidonic Acid + 0.0001 (9E)-Octadecenoic Acid + 0.2478 Hexadecanoate (N-C16:0) + 0.0395 Hexadecenoate (N-C16:1) + 0.0001 Cerotic Acid + 0.0001 Margaric Acid + 0.0001 Lignocerate + 0.0001 Linoelaidic Acid (All Trans C18:2) + 0.1573 Linoleate + 0.0073 Alpha-Linolenate + 0.0005 Gamma-Linolenate + 0.0001 Nervonic Acid + 0.0613 Octadecanoate (N-C18:0) + 0.383 Octadecenoate (N-C18:1) + 0.0039 Pentadecanoic Acid + 0.0001 Stearidonic Acid C18:4, N-3 + 0.0001 6Z,9Z,12Z,15Z,18Z,21Z-Tetracosahexaenoic Acid + 0.0001 9Z,12Z,15Z,18Z,21Z-Tetracosapentaenoic Acid + 0.0001 6Z,9Z,12Z,15Z,18Z-Tetracosapentaenoic Acid + 0.0001 9Z,12Z,15Z,18Z-Tetracosatetraenoic Acid + 0.0009 Timnodonic Acid C20:5, N-3 + 0.035 Tetradecanoic Acid + 0.0204 Vaccenic Acid + 0.0002 13-Docosenoate + 0.0002 Docosanoic Acid + 0.0046 11-Cis-Eicosenoate + 0.0023 9E-Tetradecenoic Acid (N-C14:1) + 0.0061 Dodecanoic Acid + 0.0001 10Z-Heptadecenoic Acid + 0.0023 11Z,14Z-Eicosadienoic Acid + 0.0003 11Z,14Z,17Z-Eicosatrienoic Acid + 0.0002 13Z-Eicosenoic Acid + 0.003 13Z-Octadecenoic Acid + 0.0001 13Z,16Z-Docosadienoic Acid + 0.0001 7Z-Octadecenoic Acid + 0.0004 7Z-Tetradecenoic Acid + 0.0001 10Z,13Z,16Z,19Z-Docosatetraenoic Acid + 0.0001 10Z,13Z,16Z-Docosatriynoic Acid + 0.0001 12Z,15Z,18Z,21Z-Tetracosatetraenoic Acid + 0.0001 13Z,16Z,19Z-Docosatrienoic Acid + 0.0045 7Z-Hexadecenoic Acid + 0.0002 8Z,11Z-Eicosadienoic Acid + 0.001 9Z-Eicosenoic Acid + 0.0037 9Z-Heptadecenoic Acid + 0.0001 11Z-Docosenoic Acid + 0.0001 Heneicosanoic Acid + 0.0001 5Z,8Z,11Z-Eicosatrienoic Acid + 0.0001 Nonadecanoic Acid + 0.0001 5Z-Tetradecenoic Acid + 0.0001 Tricosanoic Acid + 0.0001 Tridecanoic Acid + 0.0001 17Z-Hexacosenoic Acid => Nefa-Blood-Pool-Out  (extracellular space)

1101. HMR_6533
   2 Chloride [extracellular space] + Hydroxide Ion [cytosol] => 2 Chloride [cytosol] + Hydroxide Ion [extracellular space]
   Genes: SLC26A6

1102. 5-Methyltetrahydrofolate Transport via Anion Antiport
   5-Methyltetrahydrofolate [extracellular space] + Hydroxide Ion [cytosol] <=> 5-Methyltetrahydrofolate [cytosol] + Hydroxide Ion [extracellular space]

1103. 5-Methyltetrahydrofolate Transport via Receptor Binding And Protolysis
   5-Methyltetrahydrofolate [extracellular space] <=> 5-Methyltetrahydrofolate [cytosol]
   Genes: FOLR1 or FOLR1 or FOLR1 or FOLR1 or FOLR3 or FOLR1 or FOLR1
   Evidence: PMID 15094208

1104. 5-Methyltetrahydrofolate Transport via Anion Exchange
   H2O [cytosol] + 5-Methyltetrahydrofolate [extracellular space] <=> H2O [extracellular space] + 5-Methyltetrahydrofolate [cytosol]
   Genes: SLC19A1 or SLC19A1
   Evidence: PMID 11375437, 14770311

1105. Transport of Thf, Extracellular
   5-Methyltetrahydrofolate [cytosol] => 5-Methyltetrahydrofolate [extracellular space]
   Note: 5-methylfolate is found in the portal circulation, so this reaction was added as folate exit from the enterocytes. The transport is carrier proteen mediated, Na+ independant and electro-neutral.

1106. Hydroxyprogesterone Transport, Antiport
   (20S)-20-Hydroxypregn-4-En-3-One [extracellular space] + Hydroxide Ion [cytosol] <=> (20S)-20-Hydroxypregn-4-En-3-One [cytosol] + Hydroxide Ion [extracellular space]
   Genes: SLC19A1
   Evidence: PMID 17687501
   Note: These results suggest that progesterone inhibits reduced folate carrier (RFC). In conclusion, our results show that progesterone, a sterol produced by the placenta, inhibits both folic acid (FA) uptake and efflux in BeWo cells and primary cultured human trophoblasts.

1107. HMR_7977
   (20S)-20-Hydroxypregn-4-En-3-One [cytosol] <=> (20S)-20-Hydroxypregn-4-En-3-One [extracellular space]

1108. Hydroxyprogesterone Transport, Active
   H2O [cytosol] + ATP [cytosol] + Sodium [extracellular space] + (20S)-20-Hydroxypregn-4-En-3-One [extracellular space] => H+ [cytosol] + ADP [cytosol] + Orthophosphate [cytosol] + Sodium [cytosol] + (20S)-20-Hydroxypregn-4-En-3-One [cytosol]
   Evidence: PMID 14980004

1109. Transport of Trans-4-Coumarate, Extracellular
   Trans-4-Coumarate [cytosol] + Hydroxide Ion [extracellular space] <=> Hydroxide Ion [cytosol] + Trans-4-Coumarate [extracellular space]
   Genes: SLC22A11
   Evidence: PMID 21538853, 17229912

1110. Transport by Rfc into Extracellular Space
   Hydroxide Ion [cytosol] + 5,10-Methylenetetrahydrofolate [extracellular space] <=> 5,10-Methylenetetrahydrofolate [cytosol] + Hydroxide Ion [extracellular space]
   Genes: SLC19A1 or SLC19A1
   Evidence: PMID 12852262
   Note: added folate transporter

1111. Transport by ABCa11 into Extracellular Space
   H2O [cytosol] + ATP [cytosol] + 5,10-Methylenetetrahydrofolate [cytosol] => H+ [cytosol] + ADP [cytosol] + Orthophosphate [cytosol] + 5,10-Methylenetetrahydrofolate [extracellular space]
   Genes: ABCC11 or ABCC1 or ABCC2 or ABCB4 or ABCC4 or ABCC5 or ABCG2
   Evidence: PMID 21568705
   Note: added folate transporter

1112. Transport by Pcet into Extracellular Space
   H+ [extracellular space] + 5,10-Methylenetetrahydrofolate [extracellular space] => H+ [cytosol] + 5,10-Methylenetetrahydrofolate [cytosol]
   Genes: SLC46A1
   Evidence: PMID 24653705, 23609145
   Note: Tests different folic acid deriviatives for rescue potential, however only 5-methyltetrahydrofolic acid not the actual metabolite.

1113. Transport by Folr into Extracellular Space, EC 3.6.3.44
   5,10-Methylenetetrahydrofolate [extracellular space] => 5,10-Methylenetetrahydrofolate [cytosol]
   Genes: FOLR1 or FOLR2 or FOLR3
   Evidence: PMID 21568705
   Note: added folate transporter

1114. HMR_6534
   2 Bicarbonate [cytosol] + Chloride [extracellular space] => 2 Bicarbonate [extracellular space] + Chloride [cytosol]
   Genes: SLC26A8 or SLC26A7 or SLC26A2 or SLC26A9

1115. Transport of Deoxycholate, Antiport with Bicarbonate
   Bicarbonate [extracellular space] + Deoxycholate [cytosol] <=> Bicarbonate [cytosol] + Deoxycholate [extracellular space]
   Evidence: PMID 9334206
   Note: These data indicate that oatp-mediated taurocholate transport is Na+-independent, saturable, and accompanied by HCO3- exchange. We conclude that organic anion/base exchange is an important, potentially regulatable component of oatp function.

1116. Resistance-Nodulation-Cell Division (Rnd) Tcdb:2.A.60.1.14
   Bicarbonate [cytosol] + Reduced Glutathione [cytosol] + Glycoursodeoxycholate [extracellular space] => Bicarbonate [extracellular space] + Reduced Glutathione [extracellular space] + Glycoursodeoxycholate [cytosol]
   Genes: SLCO1A2
   Evidence: PMID 11076394, 11076396, 14579113

1117. Transport of Taurodeoxycholate, Antiport with Bicarbonate
   Bicarbonate [extracellular space] + Taurodeoxycholic Acid [cytosol] <=> Bicarbonate [cytosol] + Taurodeoxycholic Acid [extracellular space]
   Evidence: PMID 9334206
   Note: These data indicate that oatp-mediated taurocholate transport is Na+-independent, saturable, and accompanied by HCO3- exchange. We conclude that organic anion/base exchange is an important, potentially regulatable component of oatp function.

1118. Resistance-Nodulation-Cell Division (Rnd) Tcdb:2.A.60.1.14
   Bicarbonate [cytosol] + Taurochenodeoxycholate [extracellular space] + Glutathionyl-Leuc4 [cytosol] => Bicarbonate [extracellular space] + Taurochenodeoxycholate [cytosol] + Glutathionyl-Leuc4 [extracellular space]
   Genes: SLCO1A2
   Evidence: PMID 11076394, 11076396, 14579113

1119. Transport of 5Beta-Cholestane-3Alpha, 7Alpha, 12Alpha, 24S, 25-Pentol, Atiport with Bicarbonate
   Bicarbonate [extracellular space] + 5Beta-Cholestane-3Alpha,7Alpha,12Alpha,24S,25-Pentol [cytosol] <=> Bicarbonate [cytosol] + 5Beta-Cholestane-3Alpha,7Alpha,12Alpha,24S,25-Pentol [extracellular space]
   Evidence: PMID 9334206
   Note: These data indicate that oatp-mediated taurocholate transport is Na+-independent, saturable, and accompanied by HCO3- exchange. We conclude that organic anion/base exchange is an important, potentially regulatable component of oatp function.

1120. Resistance-Nodulation-Cell Division (Rnd) Tcdb:2.A.60.1.14
   Bicarbonate [cytosol] + S-Glutathionyl-Ethacrynic-Acid [cytosol] + Lithocholate [extracellular space] => Bicarbonate [extracellular space] + S-Glutathionyl-Ethacrynic-Acid [extracellular space] + Lithocholate [cytosol]
   Genes: SLCO1A2
   Evidence: PMID 11076394, 11076396, 14579113

1121. 12-Dehydrocholic acid transport via bicarbonate countertransport
   Bicarbonate [cytosol] + 12-Dehydrocholic acid; 12-Oxodeoxycholic acid; 12oxo-3alpha,7alpha-Dihydroxy-5beta-cholan-24-oic acid [extracellular space] <=> Bicarbonate [extracellular space] + 12-Dehydrocholic acid; 12-Oxodeoxycholic acid; 12oxo-3alpha,7alpha-Dihydroxy-5beta-cholan-24-oic acid [cytosol]
   Genes: SLCO1B3 or SLCO1B1 or SLC51B or SLC51A
   Evidence: PMID 25210150, 26579438
   Note: Members of the organic anion transporting polypeptide (OATP) family (OATP1B1 and OATP1B3 in humans) in one of the main transporters on the sinusoidal membrane of the hepatocytes.  The heteromeric organic solute transporter alpha-beta (OST?-OST?; SLC51A, SLC51B) is the major transporter on the basolateral membrane of the ileocytes and colonocytes. AH

1122. 12-Dehydrocholic acid ABC bile acid transporter
   H2O [cytosol] + ATP [cytosol] + 12-Dehydrocholic acid; 12-Oxodeoxycholic acid; 12oxo-3alpha,7alpha-Dihydroxy-5beta-cholan-24-oic acid [cytosol] => H+ [cytosol] + ADP [cytosol] + Orthophosphate [cytosol] + 12-Dehydrocholic acid; 12-Oxodeoxycholic acid; 12oxo-3alpha,7alpha-Dihydroxy-5beta-cholan-24-oic acid [extracellular space]
   Genes: ABCC3 or ABCB11 or ABCC3 or ABCC3 or ABCC2 or ABCC4
   Evidence: PMID 25210150, 26579438, 23506869
   Note: The bile salt export pump (BSEP; ABCB11) is the major transporter on the canalicular membrane of the hepatocytes.  MRP3 and MRP4 also contribute. Bile acids in the ileocyte are exported across the apical membrane by MRP2 and across the basolateral membrane by MRP3. Colonocytes also have the MRP3 transporter. Note that affinity of MRP3 for unglucuronidated BAs is low. AH

1123. 12-Dehydrocholic acid transport via sodium cotransport
   2 Sodium [extracellular space] + 12-Dehydrocholic acid; 12-Oxodeoxycholic acid; 12oxo-3alpha,7alpha-Dihydroxy-5beta-cholan-24-oic acid [extracellular space] => 2 Sodium [cytosol] + 12-Dehydrocholic acid; 12-Oxodeoxycholic acid; 12oxo-3alpha,7alpha-Dihydroxy-5beta-cholan-24-oic acid [cytosol]
   Genes: SLC10A1 or SLC10A2
   Evidence: PMID 25210150, 26579438
   Note: The Na+-taurocholic acid co-transporting polypeptide (NTCP; SLC10A1) is one of the main transporters on the sinusoidal membrane of the hepatocytes. The apical sodium dependent bile acid transporter (ASBT; SLC10A2) is the major transporter on the brush border membrane of  the ileal enterocyte. AH

1124. 3-Dehydrochenodeoxycholic acid transport via bicarbonate countertransport
   Bicarbonate [cytosol] + 3-Dehydrochenodeoxychollyc acid; 7oxo-3alpha-hydroxy-5beta-cholan-24-oic acid [extracellular space] <=> Bicarbonate [extracellular space] + 3-Dehydrochenodeoxychollyc acid; 7oxo-3alpha-hydroxy-5beta-cholan-24-oic acid [cytosol]
   Genes: (SLCO1B3) or (SLCO1B1) or (SLC51B) or (SLC51A)
   Evidence: PMID 25210150, 26579438
   Note: Members of the organic anion transporting polypeptide (OATP) family (OATP1B1 and OATP1B3 in humans) in one of the main transporters on the sinusoidal membrane of the hepatocytes.  The heteromeric organic solute transporter alpha-beta (OST?-OST?; SLC51A, SLC51B) is the major transporter on the basolateral membrane of the ileocytes and colonocytes. AH

1125. 3-Dehydrochenodeoxycholic acid ABC bile acid transporter
   H2O [cytosol] + ATP [cytosol] + 3-Dehydrochenodeoxychollyc acid; 7oxo-3alpha-hydroxy-5beta-cholan-24-oic acid [cytosol] => H+ [cytosol] + ADP [cytosol] + Orthophosphate [cytosol] + 3-Dehydrochenodeoxychollyc acid; 7oxo-3alpha-hydroxy-5beta-cholan-24-oic acid [extracellular space]
   Genes: ABCC3 or ABCB11 or ABCC3 or ABCC3 or ABCC2 or ABCC4
   Evidence: PMID 25210150, 26579438, 23506869
   Note: The bile salt export pump (BSEP; ABCB11) is the major transporter on the canalicular membrane of the hepatocytes.  MRP3 and MRP4 also contribute. Bile acids in the ileocyte are exported across the apical membrane by MRP2 and across the basolateral membrane by MRP3. Colonocytes also have the MRP3 transporter. Note that affinity of MRP3 for unglucuronidated BAs is low. AH

1126. 3-Dehydrochenodeoxycholic acid transport via sodium cotransport
   2 Sodium [extracellular space] + 3-Dehydrochenodeoxychollyc acid; 7oxo-3alpha-hydroxy-5beta-cholan-24-oic acid [extracellular space] => 2 Sodium [cytosol] + 3-Dehydrochenodeoxychollyc acid; 7oxo-3alpha-hydroxy-5beta-cholan-24-oic acid [cytosol]
   Genes: (SLC10A1) or (SLC10A2)
   Evidence: PMID 25210150, 26579438
   Note: The Na+-taurocholic acid co-transporting polypeptide (NTCP; SLC10A1) is one of the main transporters on the sinusoidal membrane of the hepatocytes. The apical sodium dependent bile acid transporter (ASBT; SLC10A2) is the major transporter on the brush border membrane of  the ileal enterocyte. AH

1127. 3-Dehydrocholic acid  transport via bicarbonate countertransport
   Bicarbonate [cytosol] + 3-Dehydrocholic acid; 3oxo-7alpha,12alpha-Dihydroxy-5beta-cholan-24-oic acid [extracellular space] <=> Bicarbonate [extracellular space] + 3-Dehydrocholic acid; 3oxo-7alpha,12alpha-Dihydroxy-5beta-cholan-24-oic acid [cytosol]
   Genes: (SLCO1B3) or (SLCO1B1) or (SLC51B) or (SLC51A)
   Evidence: PMID 25210150, 26579438
   Note: Members of the organic anion transporting polypeptide (OATP) family (OATP1B1 and OATP1B3 in humans) in one of the main transporters on the sinusoidal membrane of the hepatocytes.  The heteromeric organic solute transporter alpha-beta (OST?-OST?; SLC51A, SLC51B) is the major transporter on the basolateral membrane of the ileocytes and colonocytes. AH

1128. 3-Dehydrocholic acid  ABC bile acid transporter
   H2O [cytosol] + ATP [cytosol] + 3-Dehydrocholic acid; 3oxo-7alpha,12alpha-Dihydroxy-5beta-cholan-24-oic acid [cytosol] => H+ [cytosol] + ADP [cytosol] + Orthophosphate [cytosol] + 3-Dehydrocholic acid; 3oxo-7alpha,12alpha-Dihydroxy-5beta-cholan-24-oic acid [extracellular space]
   Genes: ABCC3 or ABCB11 or ABCC3 or ABCC3 or ABCC2 or ABCC4
   Evidence: PMID 25210150, 26579438, 23506869
   Note: The bile salt export pump (BSEP; ABCB11) is the major transporter on the canalicular membrane of the hepatocytes.  MRP3 and MRP4 also contribute. Bile acids in the ileocyte are exported across the apical membrane by MRP2 and across the basolateral membrane by MRP3. Colonocytes also have the MRP3 transporter. Note that affinity of MRP3 for unglucuronidated BAs is low. AH

1129. 3-Dehydrocholic acid  transport via sodium cotransport
   2 Sodium [extracellular space] + 3-Dehydrocholic acid; 3oxo-7alpha,12alpha-Dihydroxy-5beta-cholan-24-oic acid [extracellular space] => 2 Sodium [cytosol] + 3-Dehydrocholic acid; 3oxo-7alpha,12alpha-Dihydroxy-5beta-cholan-24-oic acid [cytosol]
   Genes: (SLC10A1) or (SLC10A2)
   Evidence: PMID 25210150, 26579438
   Note: The Na+-taurocholic acid co-transporting polypeptide (NTCP; SLC10A1) is one of the main transporters on the sinusoidal membrane of the hepatocytes. The apical sodium dependent bile acid transporter (ASBT; SLC10A2) is the major transporter on the brush border membrane of  the ileal enterocyte. AH

1130. 3-dehydro-deoxycholic acid transport via bicarbonate countertransport
   Bicarbonate [cytosol] + 3-dehydro-Deoxycholate [extracellular space] <=> Bicarbonate [extracellular space] + 3-dehydro-Deoxycholate [cytosol]
   Genes: (SLCO1B3) or (SLCO1B1) or (SLC51B) or (SLC51A)
   Evidence: PMID 25210150, 26579438
   Note: Members of the organic anion transporting polypeptide (OATP) family (OATP1B1 and OATP1B3 in humans) in one of the main transporters on the sinusoidal membrane of the hepatocytes.  The heteromeric organic solute transporter alpha-beta (OST?-OST?; SLC51A, SLC51B) is the major transporter on the basolateral membrane of the ileocytes and colonocytes. AH

1131. 3-dehydro-deoxycholic acid ABC bile acid transporter
   H2O [cytosol] + ATP [cytosol] + 3-dehydro-Deoxycholate [cytosol] => H+ [cytosol] + ADP [cytosol] + Orthophosphate [cytosol] + 3-dehydro-Deoxycholate [extracellular space]
   Genes: ABCC3 or ABCB11 or ABCC3 or ABCC3 or ABCC2
   Evidence: PMID 25210150, 26579438
   Note: The bile salt export pump (BSEP; ABCB11) is the major transporter on the canalicular membrane of the hepatocytes.  Bile acids in the ileocyte are exported across the apical membrane by MRP2 and across the basolateral membrane by MRP3. Colonocytes also have the MRP3 transporter. Note that affinity of MRP3 for unglucuronidated BAs is low. AH

1132. 3-dehydro-deoxycholic acid transport via sodium cotransport
   2 Sodium [extracellular space] + 3-dehydro-Deoxycholate [extracellular space] => 2 Sodium [cytosol] + 3-dehydro-Deoxycholate [cytosol]
   Genes: (SLC10A1) or (SLC10A2)
   Evidence: PMID 25210150, 26579438
   Note: The Na+-taurocholic acid co-transporting polypeptide (NTCP; SLC10A1) is one of the main transporters on the sinusoidal membrane of the hepatocytes. The apical sodium dependent bile acid transporter (ASBT; SLC10A2) is the major transporter on the brush border membrane of  the ileal enterocyte. AH

1133. 3-dehydro-lithocholic acid transport via bicarbonate countertransport
   Bicarbonate [cytosol] + 3-dehydro-Lithocholate [extracellular space] <=> Bicarbonate [extracellular space] + 3-dehydro-Lithocholate [cytosol]
   Genes: (SLCO1B3) or (SLCO1B1) or (SLC51B) or (SLC51A)
   Evidence: PMID 25210150, 26579438
   Note: Members of the organic anion transporting polypeptide (OATP) family (OATP1B1 and OATP1B3 in humans) in one of the main transporters on the sinusoidal membrane of the hepatocytes.  The heteromeric organic solute transporter alpha-beta (OST?-OST?; SLC51A, SLC51B) is the major transporter on the basolateral membrane of the ileocytes and colonocytes. AH

1134. 3-dehydro-lithocholic acid ABC bile acid transporter
   H2O [cytosol] + ATP [cytosol] + 3-dehydro-Lithocholate [cytosol] => H+ [cytosol] + ADP [cytosol] + Orthophosphate [cytosol] + 3-dehydro-Lithocholate [extracellular space]
   Genes: ABCC3 or ABCB11 or ABCC3 or ABCC3 or ABCC2
   Evidence: PMID 25210150, 26579438
   Note: The bile salt export pump (BSEP; ABCB11) is the major transporter on the canalicular membrane of the hepatocytes.  Bile acids in the ileocyte are exported across the apical membrane by MRP2 and across the basolateral membrane by MRP3. Colonocytes also have the MRP3 transporter. Note that affinity of MRP3 for unglucuronidated BAs is low. AH

1135. 3-dehydro-lithocholic acid transport via sodium cotransport
   2 Sodium [extracellular space] + 3-dehydro-Lithocholate [extracellular space] => 2 Sodium [cytosol] + 3-dehydro-Lithocholate [cytosol]
   Genes: (SLC10A1) or (SLC10A2)
   Evidence: PMID 25210150, 26579438
   Note: The Na+-taurocholic acid co-transporting polypeptide (NTCP; SLC10A1) is one of the main transporters on the sinusoidal membrane of the hepatocytes. The apical sodium dependent bile acid transporter (ASBT; SLC10A2) is the major transporter on the brush border membrane of  the ileal enterocyte. AH

1136. 7-Dehydrochenodeoxycholic acid transport via bicarbonate countertransport
   Bicarbonate [cytosol] + 7-Dehydrochenodeoxycholic acid; 7oxo-3alpha-hydroxy-5beta-cholan-24-oic acid [extracellular space] <=> Bicarbonate [extracellular space] + 7-Dehydrochenodeoxycholic acid; 7oxo-3alpha-hydroxy-5beta-cholan-24-oic acid [cytosol]
   Genes: (SLCO1B3) or (SLCO1B1) or (SLC51B) or (SLC51A)
   Evidence: PMID 25210150, 26579438
   Note: Members of the organic anion transporting polypeptide (OATP) family (OATP1B1 and OATP1B3 in humans) in one of the main transporters on the sinusoidal membrane of the hepatocytes.  The heteromeric organic solute transporter alpha-beta (OST?-OST?; SLC51A, SLC51B) is the major transporter on the basolateral membrane of the ileocytes and colonocytes. AH

1137. 7-Dehydrochenodeoxycholic acid ABC bile acid transporter
   H2O [cytosol] + ATP [cytosol] + 7-Dehydrochenodeoxycholic acid; 7oxo-3alpha-hydroxy-5beta-cholan-24-oic acid [cytosol] => H+ [cytosol] + ADP [cytosol] + Orthophosphate [cytosol] + 7-Dehydrochenodeoxycholic acid; 7oxo-3alpha-hydroxy-5beta-cholan-24-oic acid [extracellular space]
   Genes: ABCC3 or ABCB11 or ABCC3 or ABCC3 or ABCC2 or ABCC4
   Evidence: PMID 25210150, 26579438, 23506869
   Note: The bile salt export pump (BSEP; ABCB11) is the major transporter on the canalicular membrane of the hepatocytes.  MRP3 and MRP4 also contribute. Bile acids in the ileocyte are exported across the apical membrane by MRP2 and across the basolateral membrane by MRP3. Colonocytes also have the MRP3 transporter. Note that affinity of MRP3 for unglucuronidated BAs is low. AH

1138. 7-Dehydrochenodeoxycholic acid transport via sodium cotransport
   2 Sodium [extracellular space] + 7-Dehydrochenodeoxycholic acid; 7oxo-3alpha-hydroxy-5beta-cholan-24-oic acid [extracellular space] => 2 Sodium [cytosol] + 7-Dehydrochenodeoxycholic acid; 7oxo-3alpha-hydroxy-5beta-cholan-24-oic acid [cytosol]
   Genes: (SLC10A1) or (SLC10A2)
   Evidence: PMID 25210150, 26579438
   Note: The Na+-taurocholic acid co-transporting polypeptide (NTCP; SLC10A1) is one of the main transporters on the sinusoidal membrane of the hepatocytes. The apical sodium dependent bile acid transporter (ASBT; SLC10A2) is the major transporter on the brush border membrane of  the ileal enterocyte. AH

1139. 7-Dehydrocholic acid transport via bicarbonate countertransport
   Bicarbonate [cytosol] + 7-Dehydrocholic acid; 7-Oxodeoxycholic acid; 7oxo-3alpha,12alpha-Dihydroxy-5beta-cholan-24-oic acid [extracellular space] <=> Bicarbonate [extracellular space] + 7-Dehydrocholic acid; 7-Oxodeoxycholic acid; 7oxo-3alpha,12alpha-Dihydroxy-5beta-cholan-24-oic acid [cytosol]
   Genes: (SLCO1B3) or (SLCO1B1) or (SLC51B) or (SLC51A)
   Evidence: PMID 25210150, 26579438
   Note: Members of the organic anion transporting polypeptide (OATP) family (OATP1B1 and OATP1B3 in humans) in one of the main transporters on the sinusoidal membrane of the hepatocytes.  The heteromeric organic solute transporter alpha-beta (OST?-OST?; SLC51A, SLC51B) is the major transporter on the basolateral membrane of the ileocytes and colonocytes. AH

1140. 7-Dehydrocholic acid ABC bile acid transporter
   H2O [cytosol] + ATP [cytosol] + 7-Dehydrocholic acid; 7-Oxodeoxycholic acid; 7oxo-3alpha,12alpha-Dihydroxy-5beta-cholan-24-oic acid [cytosol] => H+ [cytosol] + ADP [cytosol] + Orthophosphate [cytosol] + 7-Dehydrocholic acid; 7-Oxodeoxycholic acid; 7oxo-3alpha,12alpha-Dihydroxy-5beta-cholan-24-oic acid [extracellular space]
   Genes: ABCC3 or ABCB11 or ABCC3 or ABCC3 or ABCC2 or ABCC4
   Evidence: PMID 25210150, 26579438, 23506869
   Note: The bile salt export pump (BSEP; ABCB11) is the major transporter on the canalicular membrane of the hepatocytes.  MRP3 and MRP4 also contribute. Bile acids in the ileocyte are exported across the apical membrane by MRP2 and across the basolateral membrane by MRP3. Colonocytes also have the MRP3 transporter. Note that affinity of MRP3 for unglucuronidated BAs is low. AH

1141. 7-Dehydrocholic acid transport via sodium cotransport
   2 Sodium [extracellular space] + 7-Dehydrocholic acid; 7-Oxodeoxycholic acid; 7oxo-3alpha,12alpha-Dihydroxy-5beta-cholan-24-oic acid [extracellular space] => 2 Sodium [cytosol] + 7-Dehydrocholic acid; 7-Oxodeoxycholic acid; 7oxo-3alpha,12alpha-Dihydroxy-5beta-cholan-24-oic acid [cytosol]
   Genes: (SLC10A1) or (SLC10A2)
   Evidence: PMID 25210150, 26579438
   Note: The Na+-taurocholic acid co-transporting polypeptide (NTCP; SLC10A1) is one of the main transporters on the sinusoidal membrane of the hepatocytes. The apical sodium dependent bile acid transporter (ASBT; SLC10A2) is the major transporter on the brush border membrane of  the ileal enterocyte. AH

1142. Cholic acid 3-sulfate transport via bicarbonate countertransport
   Bicarbonate [cytosol] + Cholic acid 3-sulfate [extracellular space] <=> Bicarbonate [extracellular space] + Cholic acid 3-sulfate [cytosol]
   Genes: SLCO1B3 or SLCO1B1
   Evidence: PMID 19131563
   Note: Sulfated bile acids are taken up by OATP family transporters into hepatocytes.

1143. Cholic acid 3-sulfate ABC bile acid transporter
   H2O [cytosol] + ATP [cytosol] + Cholic acid 3-sulfate [cytosol] => H+ [cytosol] + ADP [cytosol] + Orthophosphate [cytosol] + Cholic acid 3-sulfate [extracellular space]
   Genes: ABCC3 or ABCC3 or ABCC3 or ABCC4 or ABCC2 or ABCG2
   Evidence: PMID 19131563, 25210150
   Note: Sulfated bile acids are excreted from the liver into systematic blood circulation via MRP3 or MRP4.In the enterocyte, they are released into the lumen by MRP2 or ABCG2

1144. Coprostanol transport via bicarbonate countertransport
   Bicarbonate [cytosol] + Coprostanol [extracellular space] <=> Bicarbonate [extracellular space] + Coprostanol [cytosol]
   Genes: (SLCO1B3) or (SLCO1B1) or (SLC51B) or (SLC51A)
   Evidence: PMID 25210150, 26579438
   Note: Members of the organic anion transporting polypeptide (OATP) family (OATP1B1 and OATP1B3 in humans) in one of the main transporters on the sinusoidal membrane of the hepatocytes.  The heteromeric organic solute transporter alpha-beta (OST?-OST?; SLC51A, SLC51B) is the major transporter on the basolateral membrane of the ileocytes and colonocytes. AH

1145. Coprostanol ABC bile acid transporter
   H2O [cytosol] + ATP [cytosol] + Coprostanol [cytosol] => H+ [cytosol] + ADP [cytosol] + Orthophosphate [cytosol] + Coprostanol [extracellular space]
   Genes: ABCC3 or ABCB11 or ABCC3 or ABCC3 or ABCC2 or ABCC4
   Evidence: PMID 25210150, 26579438, 23506869
   Note: The bile salt export pump (BSEP; ABCB11) is the major transporter on the canalicular membrane of the hepatocytes.  MRP3 and MRP4 also contribute. Bile acids in the ileocyte are exported across the apical membrane by MRP2 and across the basolateral membrane by MRP3. Colonocytes also have the MRP3 transporter. Note that affinity of MRP3 for unglucuronidated BAs is low. AH

1146. Coprostanol transport via sodium cotransport
   2 Sodium [extracellular space] + Coprostanol [extracellular space] => 2 Sodium [cytosol] + Coprostanol [cytosol]
   Genes: (SLC10A1) or (SLC10A2)
   Evidence: PMID 25210150, 26579438
   Note: The Na+-taurocholic acid co-transporting polypeptide (NTCP; SLC10A1) is one of the main transporters on the sinusoidal membrane of the hepatocytes. The apical sodium dependent bile acid transporter (ASBT; SLC10A2) is the major transporter on the brush border membrane of  the ileal enterocyte. AH

1147. Deoxycholic acid 3-sulfate transport via bicarbonate countertransport
   Bicarbonate [cytosol] + Deoxycholic acid 3-sulfate [extracellular space] <=> Bicarbonate [extracellular space] + Deoxycholic acid 3-sulfate [cytosol]
   Genes: SLCO1B3 or SLCO1B1
   Evidence: PMID 19131563
   Note: Sulfated bile acids are taken up by OATP family transporters into hepatocytes.

1148. Deoxycholic acid 3-sulfate ABC bile acid transporter
   H2O [cytosol] + ATP [cytosol] + Deoxycholic acid 3-sulfate [cytosol] => H+ [cytosol] + ADP [cytosol] + Orthophosphate [cytosol] + Deoxycholic acid 3-sulfate [extracellular space]
   Genes: ABCC3 or ABCC3 or ABCC3 or ABCC4 or ABCC2 or ABCG2
   Evidence: PMID 19131563, 25210150
   Note: Sulfated bile acids are excreted from the liver into systematic blood circulation via MRP3 or MRP4.In the enterocyte, they are released into the lumen by MRP2 or ABCG2

1149. Glycocholic acid 3-sulfate transport via bicarbonate countertransport
   Bicarbonate [cytosol] + Glycocholic acid 3-sulfate [extracellular space] <=> Bicarbonate [extracellular space] + Glycocholic acid 3-sulfate [cytosol]
   Genes: SLCO1B3 or SLCO1B1
   Evidence: PMID 19131563
   Note: Sulfated bile acids are taken up by OATP family transporters into hepatocytes.

1150. Glycocholic acid 3-sulfate ABC bile acid transporter
   H2O [cytosol] + ATP [cytosol] + Glycocholic acid 3-sulfate [cytosol] => H+ [cytosol] + ADP [cytosol] + Orthophosphate [cytosol] + Glycocholic acid 3-sulfate [extracellular space]
   Genes: ABCC3 or ABCC3 or ABCC3 or ABCC4 or ABCC2 or ABCG2
   Evidence: PMID 19131563, 25210150
   Note: Sulfated bile acids are excreted from the liver into systematic blood circulation via MRP3 or MRP4.In the enterocyte, they are released into the lumen by MRP2 or ABCG2

1151. Glycochenodeoxycholic acid 3-sulfate via bicarbonate countertransport
   Bicarbonate [cytosol] + Glycochenodeoxycholic acid 3-sulfate [extracellular space] <=> Bicarbonate [extracellular space] + Glycochenodeoxycholic acid 3-sulfate [cytosol]
   Genes: SLCO1B3 or SLCO1B1
   Evidence: PMID 19131563
   Note: Sulfated bile acids are taken up by OATP family transporters into hepatocytes.

1152. Glycochenodeoxycholic acid 3-sulfate ABC bile acid transporter
   H2O [cytosol] + ATP [cytosol] + Glycochenodeoxycholic acid 3-sulfate [cytosol] => H+ [cytosol] + ADP [cytosol] + Orthophosphate [cytosol] + Glycochenodeoxycholic acid 3-sulfate [extracellular space]
   Genes: ABCC3 or ABCC3 or ABCC3 or ABCC4 or ABCC2 or ABCG2
   Evidence: PMID 19131563, 25210150
   Note: Sulfated bile acids are excreted from the liver into systematic blood circulation via MRP3 or MRP4.In the enterocyte, they are released into the lumen by MRP2 or ABCG2

1153. Glycodeoxycholic acid 3-sulfate via bicarbonate countertransport
   Bicarbonate [cytosol] + Glycodeoxycholic acid 3-sulfate [extracellular space] <=> Bicarbonate [extracellular space] + Glycodeoxycholic acid 3-sulfate [cytosol]
   Genes: SLCO1B3 or SLCO1B1
   Evidence: PMID 19131563
   Note: Sulfated bile acids are taken up by OATP family transporters into hepatocytes.

1154. Glycodeoxycholic acid 3-sulfate ABC bile acid transporter
   H2O [cytosol] + ATP [cytosol] + Glycodeoxycholic acid 3-sulfate [cytosol] => H+ [cytosol] + ADP [cytosol] + Orthophosphate [cytosol] + Glycodeoxycholic acid 3-sulfate [extracellular space]
   Genes: ABCC3 or ABCC3 or ABCC3 or ABCC4 or ABCC2 or ABCG2
   Evidence: PMID 19131563, 25210150
   Note: Sulfated bile acids are excreted from the liver into systematic blood circulation via MRP3 or MRP4.In the enterocyte, they are released into the lumen by MRP2 or ABCG2

1155. Glycoursodeoxycholic acid 3-sulfate via bicarbonate countertransport
   Bicarbonate [cytosol] + Glycoursodeoxycholic acid 3-sulfate [extracellular space] <=> Bicarbonate [extracellular space] + Glycoursodeoxycholic acid 3-sulfate [cytosol]
   Genes: SLCO1B3 or SLCO1B1
   Evidence: PMID 19131563
   Note: Sulfated bile acids are taken up by OATP family transporters into hepatocytes.

1156. Glycoursodeoxycholic acid 3-sulfate ABC bile acid transporter
   H2O [cytosol] + ATP [cytosol] + Glycoursodeoxycholic acid 3-sulfate [cytosol] => H+ [cytosol] + ADP [cytosol] + Orthophosphate [cytosol] + Glycoursodeoxycholic acid 3-sulfate [extracellular space]
   Genes: ABCC3 or ABCC3 or ABCC3 or ABCC4 or ABCC2 or ABCG2
   Evidence: PMID 19131563, 25210150
   Note: Sulfated bile acids are excreted from the liver into systematic blood circulation via MRP3 or MRP4.In the enterocyte, they are released into the lumen by MRP2 or ABCG2

1157. hyocholic acid transport via bicarbonate countertransport
   Bicarbonate [cytosol] + Hyocholic acid; gamma-Muricholate [extracellular space] <=> Bicarbonate [extracellular space] + Hyocholic acid; gamma-Muricholate [cytosol]
   Genes: (SLCO1B3) or (SLCO1B1) or (SLC51B) or (SLC51A)
   Evidence: PMID 25210150, 26579438
   Note: Members of the organic anion transporting polypeptide (OATP) family (OATP1B1 and OATP1B3 in humans) in one of the main transporters on the sinusoidal membrane of the hepatocytes.  The heteromeric organic solute transporter alpha-beta (OST?-OST?; SLC51A, SLC51B) is the major transporter on the basolateral membrane of the ileocytes and colonocytes. AH

1158. Isochenodeoxycholic acid transport via bicarbonate countertransport
   Bicarbonate [cytosol] + Isochenodeoxycholic acid; 3beta,7alpha-Dihydroxy-5beta-cholanic acid [extracellular space] <=> Bicarbonate [extracellular space] + Isochenodeoxycholic acid; 3beta,7alpha-Dihydroxy-5beta-cholanic acid [cytosol]
   Genes: (SLCO1B3) or (SLCO1B1) or (SLC51B) or (SLC51A)
   Evidence: PMID 25210150, 26579438
   Note: Members of the organic anion transporting polypeptide (OATP) family (OATP1B1 and OATP1B3 in humans) in one of the main transporters on the sinusoidal membrane of the hepatocytes.  The heteromeric organic solute transporter alpha-beta (OST?-OST?; SLC51A, SLC51B) is the major transporter on the basolateral membrane of the ileocytes and colonocytes. AH